Pathway figure: Synthetic Methods for the Preparation of Conformationally Restricted Analogues of Nicotine
Paper: Synthetic Methods for the Preparation of Conformationally Restricted Analogues of Nicotine. Biswajit Panda, et al. Molecules. 2021 Dec;26(24):7544. PMC8706964, SF21

Caption: Synthesis of conformationally restricted nicotine analogue 21 developed in 2004 by Sarkar et al. []. The catalytic species involved in the synthetic pathway are indicated in blue.
